Sh3rf1: innate immunity interactions
Curated in InnateDB. Organism: Mus musculus.

- Complex of 291 interactors (physical association; G3bp1 rna, Mug1 rna, Sepsecs rna, Kif24 rna, Rtn3 rna, Tmem210 rna, Bpifb5 rna, Bcas1 rna, Mamld1 rna, 4933411K16Rik rna, Mfge8 rna, Tead3 rna, Cope rna, P4htm rna, Dnttip1 rna, Rab11fip2 rna, Dnajc10 rna, Src rna, Fbxo28 rna, Fstl4 rna, Mrpl15 rna, Zc3h10 rna, Mob3b rna, Mt4 rna, Bdkrb1 rna, Hmox1 rna, 6030452D12Rik rna, Ubr3 rna, Ikbke rna, Ctnna1 rna, Dcaf7 rna, Kndc1 rna, Camk1g rna, Dcaf5 rna, Hira rna, Ranbp2 rna, Kpnb1 rna, Mink1 rna, BC025446 rna, 1700019G17Rik rna, Ddx17 rna, Taar9 rna, Pgf rna, Mapk8ip2 rna, Rps2 rna, Slc25a4 rna, Chid1 rna, Slc25a1 rna, Pycrl rna, Tmprss3 rna, Gm6460 rna, Draxin rna, Tnxb rna, Fus rna, Rangap1 rna, Stk17b rna, Gtpbp6 rna, Fgfr4 rna, Miox rna, 2310061C15Rik rna, Tnrc6c rna, Nlrc5 rna, Epn1 rna, Dlst rna, Neu1 rna, Asb13 rna, Rere rna, Luc7l2 rna, Srsf1 rna, Ccnc rna, Ebf4 rna, Chd4 rna, Mknk2 rna, Hadh rna, Scarf2 rna, 2310036O22Rik rna, Acsf2 rna, Cxcr4 rna, Ddi2 rna, Mtch2 rna, Zfp692 rna, Ifngr2 rna, March6 rna, Rundc3a rna, Snhg3 rna, Kpna2 rna, Sox15 rna, BC005537 rna, Hdac10 rna, Pcsk7 rna, Npm3 rna, Pfkl rna, Gabarap rna, Serpina10 rna, Ddx51 rna, Sdk2 rna, Csnk1g2 rna, Pi4ka rna, Rnf115 rna, Sumo3 rna, Gnpat rna, Masp2 rna, Tbrg4 rna, Vamp2 rna, Sdf2l1 rna, Alg9 rna, Cth rna, Parvg rna, Tssk5 rna, Sh3rf1 rna, Zranb2 rna, Sec24c rna, Recql5 rna, Psmd6 rna, Parl rna, Rsl24d1 rna, Rnf5 rna, Mdn1 rna, Rab4b rna, Rexo1 rna, Thumpd3 rna, Atp13a2 rna, Pou2af1 rna, Timm23 rna, Chd3 rna, Tmbim6 rna, Ifrd2 rna, Srsf5 rna, Gnas rna, Smg5 rna, Hnrnpab rna, Mal rna, Pex19 rna, Srpr rna, Rnf4 rna, Olfr1163 rna, Traf2 rna, Bap1 rna, Aspa rna, Shisa5 rna, Acaca rna, Ddx50 rna, Olfr684 rna, Rbx1 rna, Coq6 rna, Dtnb rna, Eif4g1 rna, Morc2a rna, Opn5 rna, Anapc2 rna, Lrrc33 rna, Rabggtb rna, Pdia6 rna, Tcf3 rna, Glt8d1 rna, Wdr61 rna, Inhbb rna, Adnp2 rna, Ilf3 rna, Ubp1 rna, Ranbp3 rna, R3hdm1 rna, Mcm7 rna, Xrn2 rna, Hiat1 rna, Mcm4 rna, Pa2g4 rna, P2rx4 rna, Dand5 rna, Slc29a1 rna, Elovl1 rna, Ccna2 rna, Rbm38 rna, Dtymk rna, Appbp2 rna, ORF61 rna, Mef2d rna, Mkrn1 rna, Tkt rna, Ddx49 rna, Dgkz rna, Amy1 rna, Nat10 rna, Ankzf1 rna, Cabin1 rna, Ptp4a2 rna, Lactb2 rna, Pml rna, Imp3 rna, Polr2d rna, Bst2 rna, Emd rna, 2010204K13Rik rna, D4Wsu53e rna, Lrrc71 rna, Rcl1 rna, Arhgap23 rna, Ahcy rna, Bhlhe40 rna, Cyb5r1 rna, Bag3 rna, Ivns1abp rna, Lphn1 rna, Ak2 rna, Spcs3 rna, Tug1 rna, Nedd8 rna, B4galt1 rna, Pitpnm2 rna, 2410001C21Rik rna, Actc1 rna, Rasal1 rna, Rnf123 rna, TDPOZ1 rna, 1300001I01Rik rna, Xrcc6bp1 rna, Rer1 rna, Cyb5b rna, Pcnp rna, Stmn1 rna, Nup62 rna, Gna11 rna, Ncapd2 rna, Dpp7 rna, Vipas39 rna, Arfgap1 rna, Cd72 rna, Mll2 rna, Klhdc2 rna, Mll3 rna, Rmnd1 rna, 2810008D09Rik rna, Wdr77 rna, Slc35c2 rna, Tlk2 rna, Pdcd6 rna, Irf3 rna, Rgl2 rna, Rrnad1 rna, Clk1 rna, BC005624 rna, Zcchc17 rna, Fermt3 rna, Dync1li1 rna, Ing4 rna, Ace rna, Mettl22 rna, Tef rna, Dnaja3 rna, Pafah1b3 rna, Pdcd11 rna, Atp2a1 rna, Sall1 rna, Ctsa rna, Atg4d rna, Rbm6 rna, Slc25a12 rna, Psmb7 rna, Dctn2 rna, Ino80 rna, Chtop rna, Fbxl3 rna, Bmi1 rna, Csnk1d rna, Arl1 rna, Clcn4-2 rna, Tuba3a rna, Oxct1 rna, Trim25 rna, Tbc1d23 rna, Pnp rna, Mbtd1 rna, Trim11 rna, Akt3 rna, Kif1c rna, Prpsap1 rna, Smap2 rna, Larp1 rna, Olfr456 rna, Supt4h1 rna, Spata2 rna, Uhrf1bp1l rna, Sae1 rna). rna immunoprecipitation, B cell, spleen, PMID 23553835
- Sh3rf1 physically interacts with Akt2 (physical interaction). two hybrid, PMID 14504284; gst pull down, kidney cell line, PMID 14504284; unspecified method, PMID 12944902